Pathway figure: Schematic representation of hopanoid biosynthetic pathway in Rhodomicrobium udaipurense JA643T based on genes identified, GC–MS analysis and previous reports.,,–, This figure appears in colour in the online version of DNA Research
Paper: Draft Genome Sequence of Rhodomicrobium udaipurense JA643T with Special Reference to Hopanoid Biosynthesis. L. Tushar, et al. DNA Res. 2014 Dec;21(6):639-647. PMC4263297, F3
Possible Homo sapiens genes, matched automatically to the figure's text: SHC2, COX8A, SHC1, SHC3, SHC4
